Pathway: CTP biosynthesis via de novo pathway
Organism: Mycobacterium avium (strain 104)

Class: Pyrimidine metabolism

Sub-pathway: UDP from UMP (UMPK route)
Step 1 of 1: Uridylate kinase, gene pyrH (MAV_3733), UniProt A0QJ19, EC 2.7.4.22
  UMP + ATP = UDP + ADP [RHEA:24400]
  Regulation: Inhibited by UTP.
  Location: Cytoplasm
  Function: Catalyzes the reversible phosphorylation of UMP to UDP.
  Evidence for the pathway: by sequence model

Sub-pathway: CTP from UDP
Step 2 of 2: CTP synthase, gene pyrG (MAV_3072), UniProt A0QH68, EC 6.3.4.2
  UTP + L-glutamine + ATP + H2O = CTP + L-glutamate + ADP + phosphate + 2 H(+) [RHEA:26426]
  L-glutamine + H2O = L-glutamate + NH4(+) [RHEA:15889]
  UTP + NH4(+) + ATP = CTP + ADP + phosphate + 2 H(+) [RHEA:16597]
  Regulation: Allosterically activated by GTP, when glutamine is the substrate; GTP has no effect on the reaction when ammonia is the substrate. The allosteric effector GTP functions by stabilizing the protein conformation that binds the tetrahedral intermediate(s) formed during glutamine hydrolysis. Inhibited by the product CTP, via allosteric rather than competitive inhibition.
  Evidence for the pathway: by sequence model
